Organism: Mus musculus
Source: CORUM
Cell line: brain
Purification: coimmunoprecipitation
Reference: PMID 15347688

Subunits (2):
- Pcdha7 (protocadherin alpha 7): Protocadherin alpha-7
- Pcdhgb4 (protocadherin gamma subfamily B, 4): Protein Pcdhgb4 

Complex: Pcdha7-Pcdhgb4 complex
The interactions between CNR/Pcdhalpha and Pcdhgamma regulate their surface expression and contribute to the combinatorial diversity of cell recognition proteins in the brain.
Functions: intracellular protein transport; protein targeting; protein transport; protein localization; cell adhesion
